MNXR199005: reaction in the MetaNetX namespace

Reaction: Phosphatidylglycerol (MNXM1107660) + GalGlc-DAG (MNXM1566039) = GroP-Gal-Glc-DAG (MNXM1566040) + 1,2-Diacyl-sn-glycerol (MNXM738570)
Not balanced or not checked.
Compounds:
- Phosphatidylglycerol (MNXM1107660; keggC:C00344), C8H13O10P*2, charge 0, SMILES [*]C(=O)OC[C@H](COP(=O)(O)OC[C@@H](O)CO)OC([*])=O
- GalGlc-DAG (MNXM1566039; keggG:G13188)
- GroP-Gal-Glc-DAG (MNXM1566040; keggG:G13189)
- 1,2-Diacyl-sn-glycerol (MNXM738570; keggC:C00641), C5H6O5*2, charge 0, SMILES [*]C(=O)OCC(CO)OC([*])=O

The same reaction in each source database:
- KEGG R12810: Phosphatidylglycerol + GalGlc-DAG <=> 1,2-Diacyl-sn-glycerol + GroP-Gal-Glc-DAG
